Thiamine metabolism in Pseudomonas putida
Subsystem of Nogales2020 - Genome-scale metabolic network of Pseudomonas putida (iJN1462) (BioModels BIOMD0000001093), a genome-scale metabolic model of Pseudomonas putida. It holds 4 reactions and 4 genes.
The model assigns no subsystems; reactions are grouped by the KEGG pathway of their KEGG reaction, so a group may be only a fragment of its pathway.

1. Thiamine-phosphate diphosphorylase (TMPPP), EC 2.5.1.3
   2-Methyl-4-amino-5-hydroxymethylpyrimidine diphosphate + 4-Methyl-5-(2-phosphoethyl)-thiazole + H+ -> Diphosphate + Thiamin monophosphate  (cytosol)
   Genes: thiE [PP_4783]

2. Thiamine-phosphate kinase (TMPK), EC 2.7.4.16
   ATP + Thiamin monophosphate -> ADP + Thiamine diphosphate  (cytosol)
   Genes: thiL [PP_0519]

3. Thiamin pyrophosphatase (TDP), EC 3.6.1.-, 3.6.1.15
   H2O + Thiamine diphosphate -> H+ + Phosphate + Thiamin monophosphate  (cytosol)
   Genes: rdgB [PP_5100]

4. 1-deoxy-D-xylulose 5-phosphate synthase (DXPS), EC 2.2.1.7
   Glyceraldehyde 3-phosphate + H+ + Pyruvate -> CO2 + 1-deoxy-D-xylulose 5-phosphate  (cytosol)
   Genes: dxs [PP_0527]

Genes: rdgB, thiL, thiE, dxs